Organism: Rhizobium rhizogenes (strain K84 / ATCC BAA-868) (Agrobacterium radiobacter)

Sub-pathway: UMP from uracil
Step 1 of 1: Uracil phosphoribosyltransferase, gene upp (Arad_0349), UniProt B9J6V7, EC 2.4.2.9
  UMP + diphosphate = 5-phospho-alpha-D-ribose 1-diphosphate + uracil [RHEA:13017]
  Cofactors: Mg(2+)
  Regulation: Allosterically activated by GTP.
  Evidence for the pathway: by sequence model

Pathway: UMP biosynthesis via salvage pathway (pyrimidine metabolism) in Rhizobium rhizogenes (strain K84 / ATCC BAA-868) (Agrobacterium radiobacter).
